Ligand: Klrc1
Organism: Mus musculus

Receptors in cell-cell communication lists:
- B2m (Beta-2-microglobulin): listed by Baccin 2020; membrane ligand; curators' verdict: correct; KEGG map 04650
- H2-D1 (H-2 class I histocompatibility antigen, D-B alpha chain): listed by Baccin 2020; membrane ligand; curators' verdict: correct; KEGG map 04650